Halogenated Diphenyl Ethers
Mus musculus, Comparative Toxicogenomics Database, MeSH D055768

Halogenated Diphenyl Ethers results in increased expression of:
- Cyp1a1 (PMID 18774282)

Interactions in context:
- Halogenated Diphenyl Ethers binds to and results in decreased activity of AHR protein (PMID 15456928)
- Halogenated Diphenyl Ethers inhibits the reaction [Tetrachlorodibenzodioxin binds to and results in increased activity of AHR protein] (PMID 15456928)
- GCLM protein results in decreased susceptibility to Halogenated Diphenyl Ethers (PMID 19150461)

Effects on cell and tissue processes:
- [Polychlorinated Biphenyls co-treated with Halogenated Diphenyl Ethers co-treated with Hydrocarbons, Chlorinated] results in decreased positive regulation of fat cell differentiation, in 3T3-L1 Cells (PMID 27602593)
